Automatic matches of the figure's words to Homo sapiens gene names (unchecked): FADD, HDAC7, BID

Caption: TRAIL-mediated extrinsic pathway of apoptosis. Mediated through the binding of TRAIL to its cognate receptor, upon binding the receptors oligomerize within the membrane. Fas associated death domain (FADD) is recruited, followed by pro-caspase-8 which is then processed into its active p18 and p10 subunits which then can oligomerize into a heterotetramer
Paper: CASPASE CONTROL: PROTAGONISTS OF CANCER CELL APOPTOSIS. M.V. Fiandalo, et al. Exp Oncol. ;34(3):165-175. PMC3721730, Fig. 2
Pathway figure: TRAIL-mediated extrinsic pathway of apoptosis
